Reaction: heptadecane (MNXM1093198) + carbon monoxide(1+) (MNXM726638) = H(+) (MNXM1) + octadecanal (MNXM2269)
Mass and charge balanced.
Compounds:
- heptadecane (MNXM1093198; chebi:16148), C17H36, charge 0, SMILES CCCCCCCCCCCCCCCCC
- carbon monoxide(1+) (MNXM726638; chebi:58072), CHO, charge 1, SMILES [H]C#[O+]
- H(+) (MNXM1; mnx:PROTON), H, charge 1, SMILES [H+]
- octadecanal (MNXM2269; chebi:17034), C18H36O, charge 0, SMILES CCCCCCCCCCCCCCCCCC=O

The same reaction in each source database:
- ModelSEED: H+ + Octadecanal = CO + Heptadecane

Names: Octadecanal alkane-lyase; R03728; aldehyde decarbonylase; decarbonylase; octadecanal alkane-lyase; octadecanal decarbonylase; OCTADECANAL-DECARBONYLASE-RXN; reac_535; aldehyde oxygenase (deformylating)
EC numbers: 4.1.99.5 (aldehyde oxygenase (deformylating))
Source identifiers: ModelSEED rxn02647, ModelSEED rxn30742
MetaNetX MNXR125790
